dTDP-4-dehydro-2,6-dideoxy-beta-L-galactose (cpd24106) in ModelSEED biochemistry

formula C16H22N2O14P2, charge -2, mass 530.0; SMILES Cc1cn([C@H]2C[C@H](O)[C@@H](COP(=O)([O-])OP(=O)([O-])O[C@@H]3C[C@H](O)C(=O)[C@H](C)O3)O2)c(=O)[nH]c1=O; InChIKey AONILRCSLAIOQE-DVWMECQTSA-L

Synonyms: dTDP-4-keto-2,6-dideoxy-beta-L-galactose; dTDP-4-oxo-2,6-dideoxy-beta-L-galactose

MetaCyc CPD-13954

Formed in:
- dTDP-4-oxo-2,6-dideoxy-alpha-D-glucose <=> dTDP-4-dehydro-2,6-dideoxy-beta-L-galactose (rxn23253, EC 5.1.3.-)
- NADP + dTDP-L-olivose <=> NADPH + H+ + dTDP-4-dehydro-2,6-dideoxy-beta-L-galactose (rxn23254, EC 1.1.1.-)